pyridoxine 4-dehydrogenase
Rhea reaction RHEA:16129

Enzyme classification: EC 1.1.1.65, pyridoxine 4-dehydrogenase
Equation: pyridoxine + NADP(+) = pyridoxal + NADPH + H(+)
Participants:
- pyridoxine: CHEBI:16709; formula C8H11NO3, charge 0; SMILES Cc1ncc(CO)c(CO)c1O
- NADP(+) [NADP(3−)]: CHEBI:58349; formula C21H25N7O17P3, charge -3; SMILES NC(=O)c1ccc[n+]([C@@H]2O[C@H](COP(=O)([O-])OP(=O)([O-])OC[C@H]3O[C@@H](n4cnc5c(N)ncnc54)[C@H](OP(=O)([O-])[O-])[C@@H]3O)[C@@H](O)[C@H]2O)c1
- pyridoxal: CHEBI:17310; formula C8H9NO3, charge 0; SMILES Cc1ncc(CO)c(C=O)c1O
- NADPH [NADPH(4−)]: CHEBI:57783; formula C21H26N7O17P3, charge -4; SMILES NC(=O)C1=CN([C@@H]2O[C@H](COP(=O)([O-])OP(=O)([O-])OC[C@H]3O[C@@H](n4cnc5c(N)ncnc54)[C@H](OP(=O)([O-])[O-])[C@@H]3O)[C@@H](O)[C@H]2O)C=CC1
- H(+) [hydron]: CHEBI:15378; formula H, charge 1; SMILES [H+]
Reaction SMILES (left to right): CC1=C(O)C(CO)=C(CO)C=N1.NC(=O)C1=CC=C[N+]([C@@H]2O[C@H](COP(=O)([O-])OP(=O)([O-])OC[C@H]3O[C@@H](N4C=NC5=C4N=CN=C5N)[C@H](OP(=O)([O-])[O-])[C@@H]3O)[C@@H](O)[C@H]2O)=C1>>[H]C(=O)C1=C(CO)C=NC(C)=C1O.NC(=O)C1=CN([C@@H]2O[C@H](COP(=O)([O-])OP(=O)([O-])OC[C@H]3O[C@@H](N4C=NC5=C4N=CN=C5N)[C@H](OP(=O)([O-])[O-])[C@@H]3O)[C@@H](O)[C@H]2O)C=CC1.[H+]
Status: approved, chemically balanced.
Gene Ontology function: GO:0050236 pyridoxine 4-dehydrogenase (NADP+) activity
Cross-references: MetaCyc PYRIDOXINE-4-DEHYDROGENASE-RXN; KEGG R01708

Enzymes curated in Swiss-Prot (5 proteins, 4 organisms):
- Arabidopsis thaliana (Mouse-ear cress): PLR1, Pyridoxal reductase, chloroplastic (Q56Y42; experimental; PMID:21533842)
- Escherichia coli (strain K12): pdxI, Pyridoxine 4-dehydrogenase (P25906; experimental; PMID:27941785)
- Schizosaccharomyces pombe (strain 972 / ATCC 24843) (Fission yeast): plr1, Pyridoxal reductase (O14295; experimental; PMID:10438489, PMID:10705982); SPCC1281.04, Probable pyridoxal reductase 2 (O94521)
- Saccharomyces cerevisiae (strain ATCC 204508 / S288c) (Baker's yeast): YPR127W, Putative pyridoxal reductase (Q06494)

Literature: PMID:10438489, PMID:21533842, PMID:10705982
